Organism: Homo sapiens

Complexes listed under this subunit:
[this subunit] x2 [PDB; PDB:1qac, PDB:1ek3, PDB:1eeq, PDB:4lve, PDB:1eeu]

Subunit: IGKV4-1